N-acylmannosamine kinase
EC 2.7.1.60
Class: Transferases > Transferring phosphorus-containing groups > Phosphotransferases with an alcohol group as acceptor
Systematic name: ATP:N-acyl-D-mannosamine 6-phosphotransferase
Also called: acylmannosamine kinase (phosphorylating); acetylamidodeoxymannokinase; acetylmannosamine kinase; acylaminodeoxymannokinase; acylmannosamine kinase; N-acyl-D-mannosamine kinase; N-acetylmannosamine kinase; ATP:N-acetylmannosamine 6-phosphotransferase

## Reaction
* ATP + N-acyl-D-mannosamine = ADP + N-acyl-D-mannosamine 6-phosphate

## Reactions in KEGG
* ATP + N-Acyl-D-mannosamine <=> ADP + N-Acyl-D-mannosamine 6-phosphate (R02650)
* ATP + N-Acetyl-D-mannosamine <=> ADP + N-Acetyl-D-mannosamine 6-phosphate (R02705)

## Substrates
* ATP; N-acyl-D-mannosamine

## Products
* ADP; N-acyl-D-mannosamine 6-phosphate

## Pathways
* Amino sugar and nucleotide sugar metabolism (map00520)
* O-Antigen nucleotide sugar biosynthesis (map00541)
* Metabolic pathways (map01100)

## Comment
* Acts on the acetyl and glycolyl derivatives.

## Orthologs
* bifunctional UDP-N-acetylglucosamine 2-epimerase / N-acetylmannosamine kinase (GNE, K12409): human GNE
* N-acetylmannosamine-6-phosphate 2-epimerase / N-acetylmannosamine kinase (nanEK, K13967)
* N-acylmannosamine kinase (nanK, K00885): E. coli nanK

## History
* EC 2.7.1.60 created 1972

## References
* Banerjee S and Ghosh S. Purification and properties of N-acetylmannosamine kinase from Salmonella typhimurium. Eur J Biochem 8:200-6 (1969) PMID:4889177
* GHOSH S and ROSEMAN S. Enzymatic phosphorylation of N-acetyl-D-mannosamine. Proc Natl Acad Sci U S A 47:955-8 (1961) PMID:13704957
* Kundig W et al. The sialic acids. VII. N-acyl-D-mannosamine kinase from rat liver. J Biol Chem 241:5619-26 (1966) PMID:5928201
